Pathway: 7-cyano-7-deazaguanine biosynthesis
Organism: Syntrophotalea carbinolica (strain DSM 2380 / NBRC 103641 / GraBd1) (Pelobacter carbinolicus)

Class: Purine metabolism

Member: 7-cyano-7-deazaguanine synthase, gene queC (Pcar_2982), UniProt Q3A090, EC 6.3.4.20
  7-carboxy-7-carbaguanine + NH4(+) + 2 ATP => 7-cyano-7-carbaguanine + 2 AMP + 2 diphosphate + 2 H(+) [RHEA:27982]
  7-carboxy-7-carbaguanine + ATP + H(+) => 7-carboxyadenylyl-7-carbaguanine + diphosphate [RHEA:85175]
  7-carboxyadenylyl-7-carbaguanine + NH4(+) => 7-amido-7-carbaguanine + AMP + 2 H(+) [RHEA:85179]
  7-amido-7-carbaguanine + ATP => 7-iminomethyladenylyl-7-carbaguanine + diphosphate [RHEA:85183]
  7-iminomethyladenylyl-7-carbaguanine => 7-cyano-7-carbaguanine + AMP + H(+) [RHEA:85187]
  Cofactors: Zn(2+)
  Function: Catalyzes the ATP-dependent conversion of 7-carboxy-7-deazaguanine (CDG) to 7-cyano-7-deazaguanine (preQ(0)).
  Evidence for the pathway: by sequence model
